PYK enzyme module reactions in an unnamed organism
Subsystem of Haiman2020 - Full Kinase Regulatory Model of Erythrocyte Glycolysis (BioModels MODEL2012150001), a genome-scale metabolic model of an unnamed organism. It holds 34 reactions.

- PYK (pyk_R0_c) + Phosphoenolpyruvate <=> PYK-pep complex in the cytosol. pyk_R0-pep binding, no gene assigned.
- ADP + PYK-pep complex <=> PYK-adp-pep complex in the cytosol. pyk_R0_P-adp binding, no gene assigned.
- Phosphoenolpyruvate + PYK-adp complex <=> PYK-adp-pep complex in the cytosol. pyk_R0_A-pep binding, no gene assigned.
- H+ + PYK-adp-pep complex <=> ATP + PYK (pyk_R0_c) + Pyruvate in the cytosol. pyk_R0_AP catalyzation, no gene assigned.
- ADP + PYK (pyk_R0_c) <=> PYK-adp complex in the cytosol. pyk_R0-adp binding, no gene assigned.
- D-Fructose 1,6-bisphosphate + PYK (pyk_R0_c) <=> PYK-fdp complex (pyk_R1_c) in the cytosol. pyk_R0-fdp binding, no gene assigned.
- Phosphoenolpyruvate + PYK-fdp complex (pyk_R1_c) <=> PYK-pep-fdp complex (pyk_R1_P_c) in the cytosol. pyk_R1-pep binding, no gene assigned.
- ADP + PYK-pep-fdp complex (pyk_R1_P_c) <=> PYK-adp-pep-fdp complex (pyk_R1_AP_c) in the cytosol. pyk_R1_P-adp binding, no gene assigned.
- Phosphoenolpyruvate + PYK-adp-fdp complex (pyk_R1_A_c) <=> PYK-adp-pep-fdp complex (pyk_R1_AP_c) in the cytosol. pyk_R1_A-pep binding, no gene assigned.
- H+ + PYK-adp-pep-fdp complex (pyk_R1_AP_c) <=> ATP + PYK-fdp complex (pyk_R1_c) + Pyruvate in the cytosol. pyk_R1_AP catalyzation, no gene assigned.
- ADP + PYK-fdp complex (pyk_R1_c) <=> PYK-adp-fdp complex (pyk_R1_A_c) in the cytosol. pyk_R1-adp binding, no gene assigned.
- D-Fructose 1,6-bisphosphate + PYK-fdp complex (pyk_R1_c) <=> PYK-fdp complex (pyk_R2_c) in the cytosol. pyk_R1-fdp binding, no gene assigned.
- Phosphoenolpyruvate + PYK-fdp complex (pyk_R2_c) <=> PYK-pep-fdp complex (pyk_R2_P_c) in the cytosol. pyk_R2-pep binding, no gene assigned.
- ADP + PYK-pep-fdp complex (pyk_R2_P_c) <=> PYK-adp-pep-fdp complex (pyk_R2_AP_c) in the cytosol. pyk_R2_P-adp binding, no gene assigned.
- Phosphoenolpyruvate + PYK-adp-fdp complex (pyk_R2_A_c) <=> PYK-adp-pep-fdp complex (pyk_R2_AP_c) in the cytosol. pyk_R2_A-pep binding, no gene assigned.
- H+ + PYK-adp-pep-fdp complex (pyk_R2_AP_c) <=> ATP + PYK-fdp complex (pyk_R2_c) + Pyruvate in the cytosol. pyk_R2_AP catalyzation, no gene assigned.
- ADP + PYK-fdp complex (pyk_R2_c) <=> PYK-adp-fdp complex (pyk_R2_A_c) in the cytosol. pyk_R2-adp binding, no gene assigned.
- D-Fructose 1,6-bisphosphate + PYK-fdp complex (pyk_R2_c) <=> PYK-fdp complex (pyk_R3_c) in the cytosol. pyk_R2-fdp binding, no gene assigned.
- Phosphoenolpyruvate + PYK-fdp complex (pyk_R3_c) <=> PYK-pep-fdp complex (pyk_R3_P_c) in the cytosol. pyk_R3-pep binding, no gene assigned.
- ADP + PYK-pep-fdp complex (pyk_R3_P_c) <=> PYK-adp-pep-fdp complex (pyk_R3_AP_c) in the cytosol. pyk_R3_P-adp binding, no gene assigned.
- Phosphoenolpyruvate + PYK-adp-fdp complex (pyk_R3_A_c) <=> PYK-adp-pep-fdp complex (pyk_R3_AP_c) in the cytosol. pyk_R3_A-pep binding, no gene assigned.
- H+ + PYK-adp-pep-fdp complex (pyk_R3_AP_c) <=> ATP + PYK-fdp complex (pyk_R3_c) + Pyruvate in the cytosol. pyk_R3_AP catalyzation, no gene assigned.
- ADP + PYK-fdp complex (pyk_R3_c) <=> PYK-adp-fdp complex (pyk_R3_A_c) in the cytosol. pyk_R3-adp binding, no gene assigned.
- D-Fructose 1,6-bisphosphate + PYK-fdp complex (pyk_R3_c) <=> PYK-fdp complex (pyk_R4_c) in the cytosol. pyk_R3-fdp binding, no gene assigned.
- Phosphoenolpyruvate + PYK-fdp complex (pyk_R4_c) <=> PYK-pep-fdp complex (pyk_R4_P_c) in the cytosol. pyk_R4-pep binding, no gene assigned.
- ADP + PYK-pep-fdp complex (pyk_R4_P_c) <=> PYK-adp-pep-fdp complex (pyk_R4_AP_c) in the cytosol. pyk_R4_P-adp binding, no gene assigned.
- Phosphoenolpyruvate + PYK-adp-fdp complex (pyk_R4_A_c) <=> PYK-adp-pep-fdp complex (pyk_R4_AP_c) in the cytosol. pyk_R4_A-pep binding, no gene assigned.
- H+ + PYK-adp-pep-fdp complex (pyk_R4_AP_c) <=> ATP + PYK-fdp complex (pyk_R4_c) + Pyruvate in the cytosol. pyk_R4_AP catalyzation, no gene assigned.
- ADP + PYK-fdp complex (pyk_R4_c) <=> PYK-adp-fdp complex (pyk_R4_A_c) in the cytosol. pyk_R4-adp binding, no gene assigned.
- PYK (pyk_R0_c) <=> PYK (pyk_T0_c) in the cytosol. pyk_R0-pyk_T0 transition, no gene assigned.
- ATP + PYK (pyk_T0_c) <=> PYK-atp complex (pyk_T1_c) in the cytosol. pyk_T0-atp binding, no gene assigned.
- ATP + PYK-atp complex (pyk_T1_c) <=> PYK-atp complex (pyk_T2_c) in the cytosol. pyk_T1-atp binding, no gene assigned.
- ATP + PYK-atp complex (pyk_T2_c) <=> PYK-atp complex (pyk_T3_c) in the cytosol. pyk_T2-atp binding, no gene assigned.
- ATP + PYK-atp complex (pyk_T3_c) <=> PYK-atp complex (pyk_T4_c) in the cytosol. pyk_T3-atp binding, no gene assigned.